Enzyme: PPP1CA
Organism: Homo sapiens
Modification: phosphorylation
Protein name: Serine/threonine-protein phosphatase PP1-alpha catalytic subunit

Substrates and sites (the sources may list a subunit or partner of the modifying enzyme):
AHCYL1: Ser68 [SIGNOR; PMID 17635105]
AKT1: Thr450 [SIGNOR; PMID 20186153]; Ser473 [SIGNOR; PMID 14633703]
AXIN1: Ser75 [SIGNOR; PMID 17318175]; Ser77 [SIGNOR; PMID 17318175]; Ser217 [SIGNOR; PMID 17318175]; Ser469 [SIGNOR; PMID 17318175]
BRCA1: Ser988 [SIGNOR; PMID 17603999]; Ser1423 [SIGNOR; PMID 17603999]; Ser1524 [SIGNOR; PMID 17603999]
CAD: Ser1406 [SIGNOR; PMID 4092695]
CASP2: Ser164 [SIGNOR; PMID 19531356]
CASP9: Thr125 [SIGNOR; PMID 16888006, 22311969]
CCND3: Thr283 [SIGNOR; PMID 16331257]
CDC25C: Ser198 [KEA; PMID 11897663]; Ser216 [KEA; PMID 9543386]
CRYAB: Ser59 [KEA; PMID 16928191]
IFIH1: Ser88 [SIGNOR; PMID 23499489]
MDM2: Ser370 [SIGNOR; PMID 23277204]
MST1R: Ser1394 [KEA; PMID 12919677]
NOS3: Thr495 [SIGNOR; PMID 19036824]
PFN1: Ser138 [SIGNOR; PMID 22479341]
PIP5K1B: Ser214 [KEA; PMID 11087761]
PPP1R16B: Ser333 [KEA; PMID 17609201]; Ser337 [KEA; PMID 17609201]
PPP1R1A: Ser6 [KEA; PMID 18190909]; Thr35 [KEA; PMID 11278334]; Ser67 [KEA; PMID 14966518]
PRKCB: Thr641 [KEA; PMID 18088087]; Ser660 [KEA; PMID 18071308]
PTPN7: Ser44 [KEA; PMID 14613483]
RAF1: Ser259 [SIGNOR; PMID 16630891]
RIGI: Ser8 [SIGNOR; PMID 23499489]
STAT3: Ser727 [SIGNOR; PMID 19440292]
TP53: Ser15 [SIGNOR; PMID 16501611]; Ser37 [SIGNOR; PMID 16501611]